Pathway figure: Transcriptome analysis reveals potential immune function-related regulatory genes/pathways of female Lubo goat submandibular glands at different developmental stages
Paper: Transcriptome analysis reveals potential immune function-related regulatory genes/pathways of female Lubo goat submandibular glands at different developmental stages. Aili Wang, et al. PeerJ. 2020;8:e9947. PMC7547598, F8
Text mining of the figure suggests these Homo sapiens genes: CTLA4, LCK, CD48, CBL, FYN, ZAP70, LAT, RHOC, ITK, GRB2, IL4, CDK4, CARMAL, BCL10, ICOS, CD28

Caption: The green boxes represent down-regulated genes.
